Developmental Exposure to Environmental Endocrine Disruptors: Consequences within the Ovary and on Female Reproductive Function
Developmental Exposure to Environmental Endocrine Disruptors: Consequences within the Ovary and on Female Reproductive Function. Mehmet Uzumcu, et al. Reprod Toxicol. ;23(3):337-352. PMC1950429, F3

LH binds to the LH receptor, stimulating the mobilization of stimulatory guanine-nucleotide binding proteins (Gsα). The subsequent activation of adenylyl cyclase and generation of cAMP leads to the phosphorylation of cAMP-dependent protein kinase (pPKA). Substrates for pPKA include StAR protein and a cohort of steroid pathway enzymes and other molecules, which collectively mobilize intracellular cholesterol and guide the formation of progesterone from cholesterol and the synthesis of androstenedione and testosterone. Androstenedione and testosterone are secreted, and within granulosa cells, are aromatized into estrogens as described in the text and . The inhibitory (−) effects of genistein and DES are shown. DHEA: dehydroepiandrosterone; HDL: high-density lipoprotein; P5: pregnenolone.
